Organism: Homo sapiens
EC: 3.6.5.2
Location: Cell membrane; Peripheral membrane protein; Peripheral membrane protein; Endosome membrane; Golgi apparatus
General function: Involved in GTP binding
Specific function: GTP-binding protein involved in protein trafficking; regulates endocytic recycling and cytoskeleton remodeling. May modulate vesicle budding and uncoating within the Golgi apparatus. Functions as an allosteric activator of the cholera toxin catalytic subunit, an ADP-ribosyltransferase
Domains: Arf (PF00025)

Associated metabolites:
Guanosine triphosphate

Gene Ontology:
Component: cell part; intracellular
Function: gtp binding; guanyl ribonucleotide binding; guanyl nucleotide binding; purine nucleotide binding; nucleotide binding; binding
Process: signal transduction; small gtpase mediated signal transduction; intracellular signal transduction; biological regulation; regulation of biological process; regulation of cellular process

References:
PMID 15489334, PMID 9653160, PMID 17555535, PMID 12847086, PMID 1993656, PMID 17030804, PMID 7589240, PMID 15509780, PMID 16148947, PMID 15642342, PMID 15793564, PMID 17628206, PMID 11266366

Protein: ADP-ribosylation factor 6 (gene ARF6, UniProt P62330, HMDBP08304, locus 14q21.3)